Organism: Homo sapiens
Source: CORUM
Cell line: BOSC cells
Purification: two hybrid; coimmunoprecipitation; gst pull down
Reference: PMID 15687259

Subunits (2):
- PPARG (peroxisome proliferator activated receptor gamma): Peroxisome proliferator-activated receptor gamma
- TGFB1I1 (transforming growth factor beta 1 induced transcript 1): Transforming growth factor beta-1-induced transcript 1 protein

Complex: PPARG-TGFB1I1 complex
Data indicate that TGFB1I1 is part of the transcriptional pathway inducing the set of epithelial target genes mediated by PPARG. Formation of the PPARG-TGFB1I1 complex is ligand(rosiglitazone)-dependent.
Synonyms: HIC5-TGFB1I1 complex; ARA55-TGFB1I1 complex
Functions: nucleus; cellular response to hormone stimulus; positive regulation of DNA-templated transcription
Drugs: Using coimmunoprecipitation experiments in Bosc cells, it was shown that rosiglitazone (BRL; BRL 49653) increases the formation of the PPARG-TGFB1I1 complex (PMID: 15687259). Using luciferase reporter gene experiments in Bosc cells, it was shown that pioglitazone increases the activity of the PPARG-TGFB1I1 complex.
